References for The Polymeric Nanofluidic Membrane Ion Transporter (PNMIT) Family (TC 1.D.313)

Chen, X.C., H. Zhang, S.H. Liu, Y. Zhou, and L. Jiang. (2022). Engineering Polymeric Nanofluidic Membranes for Efficient Ionic Transport: Biomimetic Design, Material Construction, and Advanced Functionalities. ACS Nano 16: 17613-17640.